Organism: Pseudarthrobacter chlorophenolicus (strain ATCC 700700 / DSM 12829 / CIP 107037 / JCM 12360 / KCTC 9906 / NCIMB 13794 / A6) (Arthrobacter chlorophenolicus)

Sub-pathway: AMP from IMP
Step 1 of 2: Adenylosuccinate synthetase, gene purA (Achl_0667), UniProt B8HBV4, EC 6.3.4.4
  IMP + L-aspartate + GTP = N(6)-(1,2-dicarboxyethyl)-AMP + GDP + phosphate + 2 H(+) [RHEA:15753]
  Cofactors: Mg(2+)
  Location: Cytoplasm
  Function: Plays an important role in the de novo pathway of purine nucleotide biosynthesis. Catalyzes the first committed step in the biosynthesis of AMP from IMP.
  Evidence for the pathway: by sequence model

Pathway: AMP biosynthesis via de novo pathway (purine metabolism) in Pseudarthrobacter chlorophenolicus (strain ATCC 700700 / DSM 12829 / CIP 107037 / JCM 12360 / KCTC 9906 / NCIMB 13794 / A6) (Arthrobacter chlorophenolicus).
